E3 ubiquitin-protein ligase RSP5 (RSP5, YER125W, UniProt P39940); also called Reverses SPT-phenotype protein 5

Organism: Saccharomyces cerevisiae S288C
EC: 2.3.2.26
General function: ubiquitin-dependent protein catabolic process via the multivesicular body sorting pathway
Specific function: E3 ubiquitin-protein ligase which accepts ubiquitin from an E2 ubiquitin-conjugating enzyme in the form of a thioester and then directly transfers the ubiquitin to targeted substrates. Component of a RSP5 ubiquitin ligase complex which specifies polyubiquitination and intracellular trafficking of the general amino acid permease GAP1 as well as other cell surface proteins like GAP1, FUR4, MAL61, PMA1 and STE2. The RSP5-BUL1/2 complex is also necessary for the heat-shock element (HSE)-mediated gene expression, nitrogen starvation GLN3-dependent transcription, pressure-induced differential regulation of the two tryptophan permeases TAT1 and TAT2 and sorting efficiency into multivesicular bodies. Also acts on RBP1. Plays a role in tolerance to o-dinitrobenzene. Involved in actin cytoskeleton organization and dynamics. Ubiquitinates the LAS17-binding proteins LSB1 and PIN3/LSB2 without directing them for degradation and affects LAS17 levels in a SLA1-dependent and LSB1/2-independent manner.

Pathways:
Stress-activated signalling pathways: pheromone stress test 1 (PW012843)

Gene Ontology:
Function: protein polyubiquitination; ubiquitin-dependent protein catabolic process; extrinsic component of cytoplasmic side of plasma membrane; protein ubiquitination; ubiquitin-dependent protein catabolic process via the multivesicular body sorting pathway; actin cortical patch; protein ubiquitination involved in ubiquitin-dependent protein catabolic process; ubiquitin ligase complex; regulation of dolichol biosynthetic process; nucleus; ligase activity; regulation of ergosterol biosynthetic process; mitochondrion organization; phosphatidylinositol binding; regulation of mRNA export from nucleus; cytoplasm; ubiquitin protein ligase activity; regulation of multivesicular body size; positive regulation of transcription from RNA polymerase II promoter; ubiquitin-protein transferase activity; regulation of phosphate metabolic process; cellular bud tip; cellular response to UV; regulation of ribosomal large subunit export from nucleus; endosome membrane; chromatin assembly or disassembly; regulation of rRNA processing; Golgi apparatus; late endosome to vacuole transport via multivesicular body sorting pathway; positive regulation of fatty acid biosynthetic process; regulation of tRNA export from nucleus; positive regulation of endocytosis; positive regulation of proteasomal ubiquitin-dependent protein catabolic process; regulation of tRNA processing; regulation of protein localization; positive regulation of receptor-mediated endocytosis; regulation of ubiquinone biosynthetic process; regulation of actin cytoskeleton organization; proteasome-mediated ubiquitin-dependent protein catabolic process; response to drug; regulation of initiation of mating projection growth; protein autoubiquitination; ribophagy; ubiquitin binding; protein monoubiquitination; ubiquitin-dependent endocytosis; regulation of nitrogen utilization